Target: MTUS2
Organism: Homo sapiens
Identifier: Q5JR59
Protein name: Microtubule-associated tumor suppressor candidate 2

Regulation collected from pathway and interaction resources:
CREB1 (Cyclic AMP-responsive element-binding protein 1) activates MTUS2 [SPIKE; PMID 20864035]
PLK4 (Serine/threonine-protein kinase PLK4) acts on MTUS2 [HPRD, PhosphoPoint, SPIKE; PMID 16189514]
Binding partners, no direction known: AQP1 [HuRI, InnateDB; PMID 25416956]; BYSL [HuRI, InnateDB; PMID 25416956]; C1orf216 [HPRD, HuRI, IntAct; PMID 16189514, 25416956]; CCDC116 [HuRI, IntAct; PMID 21516116, 25416956]; CCDC6 [HINT, HuRI, IntAct; PMID 33961781, 32296183]; CDC73 [HINT, HuRI, IntAct; PMID 25910212, 32296183]; CDKL3 [HuRI, IntAct; PMID 31515488, 32296183]; CEP95 [HuRI, IntAct; PMID 31515488, 32296183]; COG2 [HuRI, IntAct; PMID 31515488, 32296183]; DCX [HuRI, IntAct; PMID 30886144, 32296183]; DDX6 [HuRI, IntAct; PMID 30886144, 32296183]; FAM110A [HuRI, IntAct; PMID 30886144, 32296183]; FAM124B [HuRI, IntAct; PMID 30886144, 32296183]; FAM161A [HuRI, IntAct; PMID 27107012, 32296183]; FBXO34 [HuRI, IntAct; PMID 31515488, 32296183]; GEM [HuRI, IntAct; PMID 30886144, 32296183]; KAT5 [HuRI, IntAct; PMID 31515488, 32296183]; KIFC3 [HuRI, IntAct; PMID 30886144, 32296183]; LMO4 [HuRI, IntAct; PMID 30886144, 32296183]; LNX1 [HuRI, IntAct; PMID 25416956, 29892012]; MAPRE1 [HINT, IntAct; PMID 19543227, 23001180, 23595990]; MOS [HuRI, IntAct; PMID 30886144, 32296183]; MRPL11 [HuRI, IntAct; PMID 27107012, 32296183]; NDOR1 [HuRI, IntAct; PMID 25416956, 31515488]; NTAQ1 [HuRI, IntAct; PMID 27107012, 32296183]; PKP2 [HINT, HuRI, IntAct; PMID 25910212, 25416956, 31515488, 32296183]; PRKAA2 [HuRI, IntAct; PMID 30886144, 32296183]; PRPF31 [HINT, HuRI, IntAct; PMID 25910212, 32296183]; PSMA1 [HuRI, IntAct, SPIKE; PMID 19060904, 21516116, 25416956]; RAB3IL1 [HuRI, IntAct; PMID 31515488, 32296183]
Binding partners, no direction known: RCOR3 [HuRI, IntAct; PMID 30886144, 32296183]; RIBC2 [HPRD, SPIKE; PMID 16189514]; SCNM1 [HuRI, IntAct; PMID 27107012, 32296183]; SH3RF2 [HuRI, IntAct; PMID 31515488, 32296183]; SLC25A6 [InnateDB, IntAct; PMID 25416956, 21516116]; TAF13 [HuRI, IntAct; PMID 31515488, 32296183]; TBC1D22B [HuRI, IntAct; PMID 30886144, 32296183]; TEAD4 [HINT, HuRI, IntAct; PMID 26871637, 32296183]; THAP7 [HuRI, IntAct; PMID 31515488, 32296183]; TLE5 [HuRI, InnateDB, IntAct; PMID 25416956, 27107012, 32296183]; TSGA10IP [HuRI, IntAct; PMID 25416956, 31515488, 32296183]; TTC23 [HuRI, IntAct; PMID 30886144, 32296183]; ZFP64 [HPRD, SPIKE; PMID 16189514]; ZNF136 [HuRI, IntAct; PMID 21516116, 25416956, 31515488, 32296183]; ZNF266 [HuRI, IntAct; PMID 31515488, 32296183]; ZNF329 [HuRI, IntAct; PMID 31515488, 32296183]; ZNF490 [HuRI, IntAct; PMID 21516116, 25416956, 31515488]; ZNF564 [HuRI, IntAct; PMID 30886144, 32296183]; ZNF624 [HINT, HuRI, IntAct; PMID 25910212, 32296183]; ZNF655 [HPRD, SPIKE; PMID 16189514]; ZNF785 [HuRI, IntAct; PMID 25416956, 31515488]

Intercellular roles and location: intracellular